MNXR193686: reaction in the MetaNetX namespace

Reaction: PMF (MNXM01) [side 1] + beta-D-GalNAc-(1->3)-alpha-L-Rha-(1->4)-alpha-D-Glc-(1->4)-beta-D-Gal-(1->3)-GalNAc-PP-Und (MNXM1132743) [side 2] = PMF (MNXM01) [side 2] + beta-D-GalNAc-(1->3)-alpha-L-Rha-(1->4)-alpha-D-Glc-(1->4)-beta-D-Gal-(1->3)-GalNAc-PP-Und (MNXM1132743) [side 1]
Mass and charge balanced. Transport between compartments.
Compounds:
- PMF (MNXM01; mnx:PMF), H, charge 1, SMILES [H+]
- beta-D-GalNAc-(1->3)-alpha-L-Rha-(1->4)-alpha-D-Glc-(1->4)-beta-D-Gal-(1->3)-GalNAc-PP-Und (MNXM1132743; metacycM:CPD-24107), C89H146N2O31P2, charge -2, SMILES CC(=O)N[C@H]1[C@H](O[C@@H]2[C@@H](O)[C@H](C)O[C@@H](O[C@H]3[C@H](O)[C@@H](O)[C@@H](O[C@@H]4[C@H](O)[C@@H](O)[C@H](O[C@H]5[C@@H](O)[C@@H](CO)O[C@H](OP(=O)([O-])OP(=O)([O-])OC/C=C(/C)CC/C=C(/C)CC/C=C(/C)CC/C=C(/C)CC/C=C(/C)CC/C=C(/C)CC/C=C(/C)CC/C=C(/C)CC/C=C(\C)CC/C=C(\C)CCC=C(C)C)[C@@H]5NC(C)=O)O[C@@H]4CO)O[C@@H]3CO)[C@@H]2O)O[C@H](CO)[C@H](O)[C@@H]1O
EC numbers: 7.5.99.a

The same reaction in each source database:
- MetaCyc RXN-22133: beta-D-GalNAc-(1->3)-alpha-L-Rha-(1->4)-alpha-D-Glc-(1->4)-beta-D-Gal-(1->3)-GalNAc-PP-Und [inside] + H+ [outside] => beta-D-GalNAc-(1->3)-alpha-L-Rha-(1->4)-alpha-D-Glc-(1->4)-beta-D-Gal-(1->3)-GalNAc-PP-Und [outside] + H+ [inside]
